2-hydroxyethyl-CoM (cpd31493) in ModelSEED biochemistry

formula C4H9O4S2, charge -1, mass 185.233; SMILES O=S(=O)([O-])CCSCCO; InChIKey RGEIKIHAMPCDGR-UHFFFAOYSA-M

MetaCyc CPD-19005

Consumed in:
- H2O + 2 NAD + 2-hydroxyethyl-CoM <=> 2 NADH + 3 H+ + 2-carboxyethyl-CoM (rxn42379, EC 1.1.1.M24)
- NAD + 2-hydroxyethyl-CoM <=> NADH + H+ + 2-oxoethyl-CoM (rxn45269)
- 2-hydroxyethyl-CoM <=> CoM + Ethylene oxide (rxn47368)